# Asunaprevir Action Pathway (SMP0126163, PW127745)

Organism: Hepatitis C virus
Category: Metabolite Pathway / Drug Action

## Description
Asunaprevir, also known as BMS-650032, is an NS3 protease inhibitor used to treat hepatitis C genotype 1b. It as been found to be highly effective in dual-combination regimens with daclatasvir in patients with chronic HCV genotype 1b. The lipoviroparticles attach to LDL-R and SR-B1, and then the virus binds to CD81 and subsequently claudin-1 and occludin, which mediate the late steps of viral entry. The virus is internalized by clathrin-dependent endocytosis. RNA is released from the mature Hepatitis C virion and translated at the rough endoplasmic reticulum into a single Genome polyprotein. Asunaprevir accumulates in the liver after uptake into hepatocytes via solute carrier organic anion transporter family member 1B1. Asunaprevir inhibits NS3 protease, which is an enzyme that cleaves the heptatitis C virus polyprotein downstream of the NS3 proteolytic site, which generates nonstructural proteins NS3, NS4A, NS4B, NS5A, and NS5B. These proteins are required in viral RNA replication, therefore because of the inhibition of their formation, RNA replication cannot occur. Because RNA replication does not occur, the mature virion is unable to form. At higher concentration above their antiviral half-maximal effective concentration (EC50), NS3 protease cleaves two essential adaptor proteins that initiate signaling leading to activation of IFN regulatory factor 3 and IFN-α/β synthesis, which are mitochondrial antiviral-signaling proteins.

## Genes in the diagram
CDR20291_0805

## Compounds and other labels in the diagram
Inhibition; Magnesium; Protein; Ribosome; Zinc (II) ion

## References
PMID 21497514, PMID 22256805, PMID 22508297, PMID 25061308, PMID 29126136